# ATP10D-CDC50A P4-ATPase complex
Type: complex
Organism: Homo sapiens
Identifier: SIGNOR-C679
Members: TMEM30A, ATP10D

Targets:
ATP10D-CDC50A P4-ATPase complex (complex) up-regulates Phospholipid_translocation (phenotype) (indirect). PMID 30509129